Renin (REN, UniProt P00797)

Organism: Homo sapiens
EC: 3.4.23.15

Function
Renin is a highly specific endopeptidase, whose only known function is to generate angiotensin I from angiotensinogen in the plasma, initiating a cascade of reactions that produce an elevation of blood pressure and increased sodium retention by the kidney.

Reactions catalysed
Angiotensinogen => Angiotensin I
Angiotensinogen => Angiotensin I + des(AngI)AGT

Regulation
Renin activates (+) Angiotensin I
Aliskiren inhibits (-) Renin
Renin activates (+) Renin Receptor